L-phenylalanine degradation V

Source: MetaCyc pathway diagram

Processes:
1. O2 + a 10-formyltetrahydrofolate + phe => a 10-formyltetrahydrofolate-4a-carbinolamine + tyr
   catalysed by: phenylalanine hydroxylase; phenylalanine hydroxylase [chloroplast] (inhibited by o-phenanthroline [chloroplast])
2. a 10-formyltetrahydrofolate-4a-carbinolamine => H2O + an N10-formyldihydrofolate
   catalysed by: pterin-4alpha-carbinolamine dehydratase
3. NADH + H+ + an N10-formyldihydrofolate => a 10-formyltetrahydrofolate + NAD+

Identifier: PWY-7158
